NMRAL2P (Homo sapiens): relations recorded in Comparative Toxicogenomics Database
This database curates links between chemicals and genes. Its gene-to-gene pairs are inferred by rule, often only because both genes are linked to the same chemical, so the cited papers may not show a direct effect.

NMRAL2P has its expression controlled by INS [PMID 28628672].
NMRAL2P has its state changed by AQP7 [PMID 11972053, 32406909]; AQP9 [PMID 11972053, 19341753, 32406909]; AS3MT [PMID 28537708, 32406909]; CTSL [PMID 23968587, 32406909]; GSTO1 [PMID 16930657, 32406909]; PNP [PMID 12928150, 19248796, 32406909]; SLCO1B1 [PMID 16479312, 32406909].
NMRAL2P is affected by 3-isobutyl-1-methyl-7H-xanthine [PMID 28628672]; Didecyldimethylammonium [PMID 32763356]; O-methyleugenol [PMID 32234424]; S-(1,2-dichlorovinyl)-L-cysteine [PMID 35811015, 36576512]; arsenite(3-) [PMID 32406909]; azathioprine [PMID 22623647]; bisphenol A [PMID 28628672, 29275510, 30903817]; bisphenol F [PMID 28628672]; cisplatin [PMID 27392435]; cyclosporin A [PMID 33631201]; dexamethasone [PMID 28628672]; enniatin [PMID 36016515]; folic acid [PMID 21867686]; gold molecular entity [PMID 34973136]; hydroquinone [PMID 29221148, 31256213]; indometacin [PMID 28628672]; lipopolysaccharide [PMID 35811015]; methylarsonous acid [PMID 23487506]; paraquat [PMID 35182771]; sodium arsenite [PMID 34032870].
NMRAL2P is in a complex with G3BP1.